iJN746: Glycerophospholipid Metabolism
Organism: Pseudomonas putida KT2440
62 reactions and 14 genes.

1. Glyceraldehyde facilitated diffusion (periplasm) (GLYALDtpp)
   D-Glyceraldehyde [periplasm] <-> D-Glyceraldehyde [cytosol]
   Genes: glpF

2. Alcohol dehydrogenase (glycerol) (ALCD19), EC 1.1.1.72, 1.1.1.21
   D-Glyceraldehyde + H+ + NADH <-> Glycerol + NAD+  (cytosol)

3. Glycerol transport via channel (periplasm) (GLYCtpp)
   Glycerol [cytosol] <-> Glycerol [periplasm]
   Genes: glpF

4. Cardiolipin synthase (periplasmic, n-C12:0) (CLPNS120pp)
   2 Phosphatidylglycerol (didodecanoyl, n-C12:0) <-> Cardiolipin (tetradodecanoyl, n-C12:0) + Glycerol  (periplasm)
   Genes: cls

5. Cardiolipin synthase (periplasmic, n-C16:0) (CLPNS160pp)
   2 Phosphatidylglycerol (dihexadecanoyl, n-C16:0) <-> Cardiolipin (tetrahexadecanoyl, n-C16:0) + Glycerol  (periplasm)
   Genes: cls

6. Cardiolipin synthase (periplasmic, n-C16:1) (CLPNS161pp)
   2 Phosphatidylglycerol (dihexadec-9-enoyl, n-C16:1) <-> Cardiolipin (tetrahexadec-9-enoyl, n-C16:1) + Glycerol  (periplasm)
   Genes: cls

7. Cardiolipin synthase (periplasmic, n-C18:0) (CLPNS180pp)
   2 Phosphatidylglycerol (dioctadecanoyl, n-C18:0) <-> Cardiolipin (tetraoctadecanoyl, n-C18:0) + Glycerol  (periplasm)
   Genes: cls

8. Cardiolipin synthase (periplasmic, n-C18:1) (CLPNS181pp)
   2 Phosphatidylglycerol (dioctadec-11-enoyl, n-C18:1) <-> Cardiolipin (tetraoctadec-11-enoyl, n-C18:1) + Glycerol  (periplasm)
   Genes: cls

9. Glycerol kinase (GLYK), EC 2.7.1.30
   ATP + Glycerol -> ADP + Glycerol 3-phosphate + H+  (cytosol)
   Genes: glpK

10. Glycerol-3-phosphate acyltransferase (C12:0) (G3PAT120), EC 2.3.1.15
   Dodecanoyl-ACP (n-C12:0ACP) + Glycerol 3-phosphate -> 1-dodecanoyl-sn-glycerol 3-phosphate + Acyl carrier protein  (cytosol)
   Genes: plsB

11. 1-tetradecanoyl-sn-glycerol 3-phosphate O-acyltransferase (n-C12:0) (AGPAT120), EC 2.3.1.51
   1-dodecanoyl-sn-glycerol 3-phosphate + Dodecanoyl-ACP (n-C12:0ACP) -> Acyl carrier protein + 1,2-didodecanoyl-sn-glycerol 3-phosphate  (cytosol)
   Genes: plsC

12. CDP-diacylglycerol synthetase (n-C12:0) (DASYN120), EC 2.7.7.41
   CTP + H+ + 1,2-didodecanoyl-sn-glycerol 3-phosphate -> CDP-1,2-didodecanoylglycerol + Diphosphate  (cytosol)
   Genes: cdsA

13. Phosphatidylglycerol synthase (n-C12:0) (PGSA120), EC 2.7.8.5
   CDP-1,2-didodecanoylglycerol + Glycerol 3-phosphate -> CMP + H+ + Phosphatidylglycerophosphate (didodecanoyl, n-C12:0)  (cytosol)
   Genes: pgsA

14. Phosphatidylglycerophosphate transport via ABC system (n-C12:0, periplasm) (PGP120abcpp)
   ATP [cytosol] + H2O [cytosol] + Phosphatidylglycerophosphate (didodecanoyl, n-C12:0) [cytosol] -> ADP [cytosol] + H+ [cytosol] + Phosphatidylglycerophosphate (didodecanoyl, n-C12:0) [periplasm] + Phosphate [cytosol]
   Genes: PP_4935

15. Phosphatidylglycerol phosphate phosphatase (periplasm, n-C14:0) (PGPP120pp), EC 3.1.3.27
   H2O + Phosphatidylglycerophosphate (didodecanoyl, n-C12:0) -> Phosphatidylglycerol (didodecanoyl, n-C12:0) + Phosphate  (periplasm)
   Genes: pgpA

16. Phosphatidylglycerol phosphate phosphatase (n-C14:0) (PGPP120), EC 3.1.3.27
   H2O + Phosphatidylglycerophosphate (didodecanoyl, n-C12:0) -> Phosphatidylglycerol (didodecanoyl, n-C12:0) + Phosphate  (cytosol)
   Genes: pgpA

17. Phosphatidylserine syntase (n-C12:0) (PSSA120), EC 2.7.8.8
   CDP-1,2-didodecanoylglycerol + L-Serine -> CMP + H+ + Phosphatidylserine (didodecanoyl, n-C12:0)  (cytosol)
   Genes: pssA-2 or pssA

18. Phosphatidylserine decarboxylase (n-C12:0) (PSD120), EC 4.1.1.65
   H+ + Phosphatidylserine (didodecanoyl, n-C12:0) -> CO2 + Phosphatidylethanolamine (didodecanoyl, n-C12:0)  (cytosol)
   Genes: psd

19. Phosphatidylethanolamine transport via ABC system (n-C12:0, periplasm) (PE120abcpp)
   ATP [cytosol] + H2O [cytosol] + Phosphatidylethanolamine (didodecanoyl, n-C12:0) [cytosol] -> ADP [cytosol] + H+ [cytosol] + Phosphatidylethanolamine (didodecanoyl, n-C12:0) [periplasm] + Phosphate [cytosol]
   Genes: PP_4935

20. Glycerol-3-phosphate acyltransferase (C16:0) (G3PAT160), EC 2.3.1.15
   Glycerol 3-phosphate + Palmitoyl-ACP (n-C16:0ACP) -> 1-hexadecanoyl-sn-glycerol 3-phosphate + Acyl carrier protein  (cytosol)
   Genes: plsB

21. 1-hexadecanoyl-sn-glycerol 3-phosphate O-acyltransferase (n-C16:0) (AGPAT160), EC 2.3.1.51
   1-hexadecanoyl-sn-glycerol 3-phosphate + Palmitoyl-ACP (n-C16:0ACP) -> Acyl carrier protein + 1,2-dihexadecanoyl-sn-glycerol 3-phosphate  (cytosol)
   Genes: plsC

22. CDP-diacylglycerol synthetase (n-C16:0) (DASYN160), EC 2.7.7.41
   CTP + H+ + 1,2-dihexadecanoyl-sn-glycerol 3-phosphate -> CDP-1,2-dihexadecanoylglycerol + Diphosphate  (cytosol)
   Genes: cdsA

23. Phosphatidylglycerol synthase (n-C16:0) (PGSA160), EC 2.7.8.5
   CDP-1,2-dihexadecanoylglycerol + Glycerol 3-phosphate -> CMP + H+ + Phosphatidylglycerophosphate (dihexadecanoyl, n-C16:0)  (cytosol)
   Genes: pgsA

24. Phosphatidylglycerophosphate transport via ABC system (n-C16:0, periplasm) (PGP160abcpp)
   ATP [cytosol] + H2O [cytosol] + Phosphatidylglycerophosphate (dihexadecanoyl, n-C16:0) [cytosol] -> ADP [cytosol] + H+ [cytosol] + Phosphatidylglycerophosphate (dihexadecanoyl, n-C16:0) [periplasm] + Phosphate [cytosol]
   Genes: PP_4935

25. Phosphatidylglycerol phosphate phosphatase (periplasm, n-C16:0) (PGPP160pp), EC 3.1.3.27
   H2O + Phosphatidylglycerophosphate (dihexadecanoyl, n-C16:0) -> Phosphatidylglycerol (dihexadecanoyl, n-C16:0) + Phosphate  (periplasm)
   Genes: pgpA

26. Phosphatidylglycerol phosphate phosphatase (n-C16:0) (PGPP160), EC 3.1.3.27
   H2O + Phosphatidylglycerophosphate (dihexadecanoyl, n-C16:0) -> Phosphatidylglycerol (dihexadecanoyl, n-C16:0) + Phosphate  (cytosol)
   Genes: pgpA

27. Phosphatidylserine syntase (n-C16:0) (PSSA160), EC 2.7.8.8
   CDP-1,2-dihexadecanoylglycerol + L-Serine -> CMP + H+ + Phosphatidylserine (dihexadecanoyl, n-C16:0)  (cytosol)
   Genes: pssA-2 or pssA

28. Phosphatidylserine decarboxylase (n-C16:0) (PSD160), EC 4.1.1.65
   H+ + Phosphatidylserine (dihexadecanoyl, n-C16:0) -> CO2 + Phosphatidylethanolamine (dihexadecanoyl, n-C16:0)  (cytosol)
   Genes: psd

29. Phosphatidylethanolamine transport via ABC system (n-C16:0, periplasm) (PE160abcpp)
   ATP [cytosol] + H2O [cytosol] + Phosphatidylethanolamine (dihexadecanoyl, n-C16:0) [cytosol] -> ADP [cytosol] + H+ [cytosol] + Phosphatidylethanolamine (dihexadecanoyl, n-C16:0) [periplasm] + Phosphate [cytosol]
   Genes: PP_4935

30. Glycerol-3-phosphate acyltransferase (C16:1) (G3PAT161), EC 2.3.1.15
   Glycerol 3-phosphate + Cis-hexadec-9-enoyl-[acyl-carrier protein] (n-C16:1) -> 1-hexadec-9-enoyl-sn-glycerol 3-phosphate + Acyl carrier protein  (cytosol)
   Genes: plsB

31. 1-hexadec-7-enoyl-sn-glycerol 3-phosphate O-acyltransferase (n-C16:1) (AGPAT161), EC 2.3.1.51
   1-hexadec-9-enoyl-sn-glycerol 3-phosphate + Cis-hexadec-9-enoyl-[acyl-carrier protein] (n-C16:1) -> Acyl carrier protein + 1,2-dihexadec-9-enoyl-sn-glycerol 3-phosphate  (cytosol)
   Genes: plsC

32. CDP-diacylglycerol synthetase (n-C16:1) (DASYN161), EC 2.7.7.41
   CTP + H+ + 1,2-dihexadec-9-enoyl-sn-glycerol 3-phosphate -> CDP-1,2-dihexadec-9-enoylglycerol + Diphosphate  (cytosol)
   Genes: cdsA

33. Phosphatidylglycerol synthase (n-C16:1) (PGSA161), EC 2.7.8.5
   CDP-1,2-dihexadec-9-enoylglycerol + Glycerol 3-phosphate -> CMP + H+ + Phosphatidylglycerophosphate (dihexadec-9-enoyl, n-C16:1)  (cytosol)
   Genes: pgsA

34. Phosphatidylglycerophosphate transport via ABC system (n-C16:1, periplasm) (PGP161abcpp)
   ATP [cytosol] + H2O [cytosol] + Phosphatidylglycerophosphate (dihexadec-9-enoyl, n-C16:1) [cytosol] -> ADP [cytosol] + H+ [cytosol] + Phosphatidylglycerophosphate (dihexadec-9-enoyl, n-C16:1) [periplasm] + Phosphate [cytosol]
   Genes: PP_4935

35. Phosphatidylglycerol phosphate phosphatase (periplasm, n-C16:1) (PGPP161pp), EC 3.1.3.27
   H2O + Phosphatidylglycerophosphate (dihexadec-9-enoyl, n-C16:1) -> Phosphatidylglycerol (dihexadec-9-enoyl, n-C16:1) + Phosphate  (periplasm)
   Genes: pgpA

36. Phosphatidylglycerol phosphate phosphatase (n-C16:1) (PGPP161), EC 3.1.3.27
   H2O + Phosphatidylglycerophosphate (dihexadec-9-enoyl, n-C16:1) -> Phosphatidylglycerol (dihexadec-9-enoyl, n-C16:1) + Phosphate  (cytosol)
   Genes: pgpA

37. Phosphatidylserine syntase (n-C16:1) (PSSA161), EC 2.7.8.8
   CDP-1,2-dihexadec-9-enoylglycerol + L-Serine -> CMP + H+ + Phosphatidylserine (dihexadec-9-enoyl, n-C16:1)  (cytosol)
   Genes: pssA-2 or pssA

38. Phosphatidylserine decarboxylase (n-C16:1) (PSD161), EC 4.1.1.65
   H+ + Phosphatidylserine (dihexadec-9-enoyl, n-C16:1) -> CO2 + Phosphatidylethanolamine (dihexadec-9enoyl, n-C16:1)  (cytosol)
   Genes: psd

39. Phosphatidylethanolamine transport via ABC system (n-C16:1, periplasm) (PE161abcpp)
   ATP [cytosol] + H2O [cytosol] + Phosphatidylethanolamine (dihexadec-9enoyl, n-C16:1) [cytosol] -> ADP [cytosol] + H+ [cytosol] + Phosphatidylethanolamine (dihexadec-9enoyl, n-C16:1) [periplasm] + Phosphate [cytosol]
   Genes: PP_4935

40. Glycerol-3-phosphate acyltransferase (C18:0) (G3PAT180), EC 2.3.1.15
   Glycerol 3-phosphate + Octadecanoyl-ACP (n-C18:0ACP) -> 1-octadecanoyl-sn-glycerol 3-phosphate + Acyl carrier protein  (cytosol)
   Genes: plsB

41. 1-octadecanoyl-sn-glycerol 3-phosphate O-acyltransferase (n-C18:0) (AGPAT180), EC 2.3.1.51
   1-octadecanoyl-sn-glycerol 3-phosphate + Octadecanoyl-ACP (n-C18:0ACP) -> Acyl carrier protein + 1,2-dioctadecanoyl-sn-glycerol 3-phosphate  (cytosol)
   Genes: plsC

42. CDP-diacylglycerol synthetase (n-C18:0) (DASYN180), EC 2.7.7.41
   CTP + H+ + 1,2-dioctadecanoyl-sn-glycerol 3-phosphate -> CDP-1,2-dioctadecanoylglycerol + Diphosphate  (cytosol)
   Genes: cdsA

43. Phosphatidylglycerol synthase (n-C18:0) (PGSA180), EC 2.7.8.5
   CDP-1,2-dioctadecanoylglycerol + Glycerol 3-phosphate -> CMP + H+ + Phosphatidylglycerophosphate (dioctadecanoyl, n-C18:0)  (cytosol)
   Genes: pgsA

44. Phosphatidylglycerophosphate transport via ABC system (n-C18:0, periplasm) (PGP180abcpp)
   ATP [cytosol] + H2O [cytosol] + Phosphatidylglycerophosphate (dioctadecanoyl, n-C18:0) [cytosol] -> ADP [cytosol] + H+ [cytosol] + Phosphatidylglycerophosphate (dioctadecanoyl, n-C18:0) [periplasm] + Phosphate [cytosol]
   Genes: PP_4935

45. Phosphatidylglycerol phosphate phosphatase (periplasm, n-C18:0) (PGPP180pp), EC 3.1.3.27
   H2O + Phosphatidylglycerophosphate (dioctadecanoyl, n-C18:0) -> Phosphatidylglycerol (dioctadecanoyl, n-C18:0) + Phosphate  (periplasm)
   Genes: pgpA

46. Phosphatidylglycerol phosphate phosphatase (n-C18:0) (PGPP180), EC 3.1.3.27
   H2O + Phosphatidylglycerophosphate (dioctadecanoyl, n-C18:0) -> Phosphatidylglycerol (dioctadecanoyl, n-C18:0) + Phosphate  (cytosol)
   Genes: pgpA

47. Phosphatidylserine syntase (n-C18:0) (PSSA180), EC 2.7.8.8
   CDP-1,2-dioctadecanoylglycerol + L-Serine -> CMP + H+ + Phosphatidylserine (dioctadecanoyl, n-C18:0)  (cytosol)
   Genes: pssA or pssA-2

48. Phosphatidylserine decarboxylase (n-C18:0) (PSD180), EC 4.1.1.65
   H+ + Phosphatidylserine (dioctadecanoyl, n-C18:0) -> CO2 + Phosphatidylethanolamine (dioctadecanoyl, n-C18:0)  (cytosol)
   Genes: psd

49. Phosphatidylethanolamine transport via ABC system (n-C18:0, periplasm) (PE180abcpp)
   ATP [cytosol] + H2O [cytosol] + Phosphatidylethanolamine (dioctadecanoyl, n-C18:0) [cytosol] -> ADP [cytosol] + H+ [cytosol] + Phosphatidylethanolamine (dioctadecanoyl, n-C18:0) [periplasm] + Phosphate [cytosol]
   Genes: PP_4935

50. Glycerol-3-phosphate acyltransferase (C18:1) (G3PAT181), EC 2.3.1.15
   Glycerol 3-phosphate + Cis-octadec-11-enoyl-[acyl-carrier protein] (n-C18:1) -> 1-octadec-11-enoyl-sn-glycerol 3-phosphate + Acyl carrier protein  (cytosol)
   Genes: plsB

51. 1-octadec-7-enoyl-sn-glycerol 3-phosphate O-acyltransferase (n-C18:1) (AGPAT181), EC 2.3.1.51
   1-octadec-11-enoyl-sn-glycerol 3-phosphate + Cis-octadec-11-enoyl-[acyl-carrier protein] (n-C18:1) -> Acyl carrier protein + 1,2-dioctadec-11-enoyl-sn-glycerol 3-phosphate  (cytosol)
   Genes: plsC

52. CDP-diacylglycerol synthetase (n-C18:1) (DASYN181), EC 2.7.7.41
   CTP + H+ + 1,2-dioctadec-11-enoyl-sn-glycerol 3-phosphate -> CDP-1,2-dioctadec-11-enoylglycerol + Diphosphate  (cytosol)
   Genes: cdsA

53. Phosphatidylglycerol synthase (n-C18:1) (PGSA181), EC 2.7.8.5
   CDP-1,2-dioctadec-11-enoylglycerol + Glycerol 3-phosphate -> CMP + H+ + Phosphatidylglycerophosphate (dioctadec-11-enoyl, n-C18:1)  (cytosol)
   Genes: pgsA

54. Phosphatidylglycerophosphate transport via ABC system (n-C18:1, periplasm) (PGP181abcpp)
   ATP [cytosol] + H2O [cytosol] + Phosphatidylglycerophosphate (dioctadec-11-enoyl, n-C18:1) [cytosol] -> ADP [cytosol] + H+ [cytosol] + Phosphatidylglycerophosphate (dioctadec-11-enoyl, n-C18:1) [periplasm] + Phosphate [cytosol]
   Genes: PP_4935

55. Phosphatidylglycerol phosphate phosphatase (periplasm, n-C18:1) (PGPP181pp), EC 3.1.3.27
   H2O + Phosphatidylglycerophosphate (dioctadec-11-enoyl, n-C18:1) -> Phosphatidylglycerol (dioctadec-11-enoyl, n-C18:1) + Phosphate  (periplasm)
   Genes: pgpA

56. Phosphatidylglycerol phosphate phosphatase (n-C18:1) (PGPP181), EC 3.1.3.27
   H2O + Phosphatidylglycerophosphate (dioctadec-11-enoyl, n-C18:1) -> Phosphatidylglycerol (dioctadec-11-enoyl, n-C18:1) + Phosphate  (cytosol)
   Genes: pgpA

57. Phosphatidylserine syntase (n-C18:1) (PSSA181), EC 2.7.8.8
   CDP-1,2-dioctadec-11-enoylglycerol + L-Serine -> CMP + H+ + Phosphatidylserine (dioctadec-11-enoyl, n-C18:1)  (cytosol)
   Genes: pssA-2 or pssA

58. Phosphatidylserine decarboxylase (n-C18:1) (PSD181), EC 4.1.1.65
   H+ + Phosphatidylserine (dioctadec-11-enoyl, n-C18:1) -> CO2 + Phosphatidylethanolamine (dioctadec-11-enoyl, n-C18:1)  (cytosol)
   Genes: psd

59. Phosphatidylethanolamine transport via ABC system (n-C18:1, periplasm) (PE181abcpp)
   ATP [cytosol] + H2O [cytosol] + Phosphatidylethanolamine (dioctadec-11-enoyl, n-C18:1) [cytosol] -> ADP [cytosol] + H+ [cytosol] + Phosphatidylethanolamine (dioctadec-11-enoyl, n-C18:1) [periplasm] + Phosphate [cytosol]
   Genes: PP_4935

60. Glycerol-3-phosphate dehydrogenase (FAD) (G3PD), EC 1.1.99.5, 1.1.5.3
   FAD + Glycerol 3-phosphate -> Dihydroxyacetone phosphate + FADH2  (cytosol)
   Genes: glpD

61. Glycerol-3-phosphate dehydrogenase (NADP) (G3PD2), EC 1.1.1.94
   Glycerol 3-phosphate + NADP+ <-> Dihydroxyacetone phosphate + H+ + NADPH  (cytosol)
   Genes: gpsA

62. D-Glyceraldehyde dehydrogenase (GLYALDDr), EC 1.2.1.3
   D-Glyceraldehyde + H2O + NAD+ <-> (R)-Glycerate + 2 H+ + NADH  (cytosol)